Compound: 13-beta-D-Glucosyloxydocosanoate
KEGG compound C04103
Also called: 13-(beta-D-Glucosyloxy)docosanoic acid

[Properties]
Formula: C28H54O8
Exact mass: 518.3819
Mol weight: 518.7236

[Reactions]
UDP-glucose + 13-Hydroxydocosanoic acid <=> UDP + 13-beta-D-Glucosyloxydocosanoate (R04127, EC 2.4.1.158)

[Classification]
Lipids > FA  Fatty acyls > FA13 Fatty acyl glycosides > FA1301 Fatty acyl glycosides of mono- and disaccharides

[Cross-references]
PubChem: 6794
ChEBI: 36486 36487
LIPIDMAPS: LMFA13010054
NIKKAJI: J2.746.311H
